iron(III) brucebactin (cpd46412) in ModelSEED biochemistry

Synonyms: ferric brucebactin

MetaCyc CPD-24448

Formed in:
- H2O [inside] + ATP [inside] + iron(III) brucebactin [outside] => ADP [inside] + Phosphate [inside] + H+ [inside] + iron(III) brucebactin [inside] (rxn59347)